CLCF1 (cardiotrophin-like cytokine factor 1)
Signalling relations curated in SPIKE. Organism: Homo sapiens.

Member of: Class-I helical cytokines (family)